Reaction: NAD(P) (MNXM137) + furfuryl alcohol (MNXM54041) = NAD(P)H (MNXM162231) + furfural (MNXM54039)
Not balanced or not checked.
Compounds:
- NAD(P) (MNXM137; metacycM:NAD-P-OR-NOP), C21H25N7O14P2*, charge -1, SMILES [*]O[C@@H]1[C@H](O)[C@@H](COP(=O)([O-])OP(=O)([O-])OC[C@H]2O[C@@H]([N+]3=CC=CC(C(N)=O)=C3)[C@H](O)[C@@H]2O)O[C@H]1N1C=NC2=C(N)N=CN=C21
- furfuryl alcohol (MNXM54041; chebi:207496), C5H6O2, charge 0, SMILES OCC1=CC=CO1
- NAD(P)H (MNXM162231; metacycM:NADH-P-OR-NOP), C21H26N7O14P2*, charge -2, SMILES [*]O[C@@H]1[C@H](O)[C@@H](COP(=O)([O-])OP(=O)([O-])OC[C@H]2O[C@@H](N3C=CCC(C(N)=O)=C3)[C@H](O)[C@@H]2O)O[C@H]1N1C=NC2=C1N=CN=C2N
- furfural (MNXM54039; chebi:34768), C5H4O2, charge 0, SMILES O=CC1=CC=CO1

The same reaction in each source database:
- MetaCyc: furfural + NAD(P)H + H+ => furfuryl alcohol + NAD(P)+
- ModelSEED: furfuryl alcohol + NAD-P-OR-NOP = H+ + Furfural + NADH-P-OR-NOP

Names: RXN-13103.c
EC numbers: 1.1.1; 1.1.1.-
Source identifiers: MetaCyc RXN-13103, ModelSEED rxn23388
MetaNetX MNXR117906
